linoleic acid hydroperoxide (cpd26401) in ModelSEED biochemistry

formula C18H31O4, charge -1; SMILES CCCCC/C=C\[C@@H](/C=C\CCCCCCCC(=O)[O-])OO; InChIKey PLWDMWAXENHPLY-PDBSFCERSA-M

Synonyms: (11S)-HPODE; (11S)-11-hydroperoxylinoleate; (11S)-11-hydroperoxylinoleic acid; (9Z,11S,12Z)-11-hydroperoxyoctadeca-9,12-dienoate

MetaCyc CPD0-2064

Formed in:
- O2 + Linoleate => linoleic acid hydroperoxide (rxn42582, EC 1.13.11.45)
Consumed in:
- linoleic acid hydroperoxide <=> (13R)-hydroperoxy-(9Z,11E)-octadecadienoate (rxn60718)